RHEA:24809: dihydroxy-acid dehydratase (part 2 of 3)

Enzyme classification: EC 4.2.1.9, dihydroxy-acid dehydratase
Equation: (2R)-2,3-dihydroxy-3-methylbutanoate = 3-methyl-2-oxobutanoate + H2O
Left side:
- (2R)-2,3-dihydroxy-3-methylbutanoate [(R)-2,3-dihydroxy-3-methylbutanoate]: CHEBI:49072; formula C5H9O4, charge -1; SMILES CC(C)(O)[C@@H](O)C(=O)[O-]
Right side:
- 3-methyl-2-oxobutanoate: CHEBI:11851; formula C5H7O3, charge -1; SMILES CC(C)C(=O)C(=O)[O-]
- H2O [water]: CHEBI:15377; formula H2O, charge 0; SMILES O
Reaction SMILES (left to right): CC(C)(O)[C@@H](O)C(=O)[O-]>>CC(C)C(=O)C(=O)[O-].[H]O[H]
Status: approved, chemically balanced.
Gene Ontology function: GO:0004160 dihydroxy-acid dehydratase activity
Cross-references: EcoCyc DIHYDROXYISOVALDEHYDRAT-RXN; MetaCyc DIHYDROXYISOVALDEHYDRAT-RXN; KEGG R04441
Specific form of: 2,3-dihydroxy-3-methylbutanoate = 3-methyl-2-oxobutanoate + H2O (RHEA:20936)

- Escherichia coli (strain K12 / MC4100 / BW2952): ilvD, Dihydroxy-acid dehydratase (C4ZZ41; physiological direction left-to-right; by sequence model)
- Escherichia coli (strain SE11): ilvD, Dihydroxy-acid dehydratase (B6I4A8; physiological direction left-to-right; by sequence model)
- Escherichia coli (strain SMS-3-5 / SECEC): ilvD, Dihydroxy-acid dehydratase (B1LLU6; physiological direction left-to-right; by sequence model)
- Escherichia coli (strain UTI89 / UPEC): ilvD, Dihydroxy-acid dehydratase (Q1R4G6; physiological direction left-to-right; by sequence model)
- Escherichia coli O127:H6 (strain E2348/69 / EPEC): ilvD, Dihydroxy-acid dehydratase (B7UMM8; physiological direction left-to-right; by sequence model)
- Escherichia coli O139:H28 (strain E24377A / ETEC): ilvD, Dihydroxy-acid dehydratase (A7ZTX3; physiological direction left-to-right; by sequence model)
- Escherichia coli O157:H7: ilvD, Dihydroxy-acid dehydratase (Q8XAV1; physiological direction left-to-right; by sequence model)
- Escherichia coli O157:H7 (strain EC4115 / EHEC): ilvD, Dihydroxy-acid dehydratase (B5YY20; physiological direction left-to-right; by sequence model)
- Escherichia coli O17:K52:H18 (strain UMN026 / ExPEC): ilvD, Dihydroxy-acid dehydratase (B7NF78; physiological direction left-to-right; by sequence model)
- Escherichia coli O1:K1 / APEC: ilvD, Dihydroxy-acid dehydratase (A1AHU3; physiological direction left-to-right; by sequence model)
- Escherichia coli O45:K1 (strain S88 / ExPEC): ilvD, Dihydroxy-acid dehydratase (B7MGI3; physiological direction left-to-right; by sequence model)
- Escherichia coli O6:H1 (strain CFT073 / ATCC 700928 / UPEC): ilvD, Dihydroxy-acid dehydratase (Q8FBR5; physiological direction left-to-right; by sequence model)
- Escherichia coli O6:K15:H31 (strain 536 / UPEC): ilvD, Dihydroxy-acid dehydratase (Q0TAU9; physiological direction left-to-right; by sequence model)
- Escherichia coli O7:K1 (strain IAI39 / ExPEC): ilvD, Dihydroxy-acid dehydratase (B7NU26; physiological direction left-to-right; by sequence model)
- Escherichia coli O8 (strain IAI1): ilvD, Dihydroxy-acid dehydratase (B7M5B9; physiological direction left-to-right; by sequence model)
- Escherichia coli O81 (strain ED1a): ilvD, Dihydroxy-acid dehydratase (B7N266; physiological direction left-to-right; by sequence model)
- Escherichia coli O9:H4 (strain HS): ilvD, Dihydroxy-acid dehydratase (A8A6M7; physiological direction left-to-right; by sequence model)
- Escherichia fergusonii (strain ATCC 35469 / DSM 13698 / CCUG 18766 / IAM 14443 / JCM 21226 / LMG 7866 / NBRC 102419 / NCTC 12128 / CDC 0568-73): ilvD, Dihydroxy-acid dehydratase (B7LU82; physiological direction left-to-right; by sequence model)
- Flavobacterium psychrophilum (strain ATCC 49511 / DSM 21280 / CIP 103535 / JIP02/86): ilvD, Dihydroxy-acid dehydratase (A6GWT7; physiological direction left-to-right; by sequence model)
- Francisella philomiragia subsp. philomiragia (strain ATCC 25017 / CCUG 19701 / FSC 153 / O#319-036): ilvD, Dihydroxy-acid dehydratase (B0TZC0; physiological direction left-to-right; by sequence model)
- Francisella tularensis subsp. mediasiatica (strain FSC147): ilvD, Dihydroxy-acid dehydratase (B2SH83; physiological direction left-to-right; by sequence model)
- Francisella tularensis subsp. novicida (strain ATCC 15482 / CCUG 33449 / U112): ilvD, Dihydroxy-acid dehydratase (A0Q6R5; physiological direction left-to-right; by sequence model)
- Francisella tularensis subsp. tularensis (strain FSC 198): ilvD, Dihydroxy-acid dehydratase (Q14II4; physiological direction left-to-right; by sequence model)
- Francisella tularensis subsp. tularensis (strain SCHU S4 / Schu 4): ilvD, Dihydroxy-acid dehydratase (Q5NH32; physiological direction left-to-right; by sequence model)
- Francisella tularensis subsp. tularensis (strain WY96-3418): ilvD, Dihydroxy-acid dehydratase (A4IYA1; physiological direction left-to-right; by sequence model)
- Frankia casuarinae (strain DSM 45818 / CECT 9043 / HFP020203 / CcI3): ilvD, Dihydroxy-acid dehydratase (Q2J4D1; physiological direction left-to-right; by sequence model)
- Geobacillus kaustophilus (strain HTA426): ilvD, Dihydroxy-acid dehydratase (Q5KYA5; physiological direction left-to-right; by sequence model)
- Geobacter metallireducens (strain ATCC 53774 / DSM 7210 / GS-15): ilvD, Dihydroxy-acid dehydratase (Q39W79; physiological direction left-to-right; by sequence model)
- Geobacter sp. (strain M21): ilvD, Dihydroxy-acid dehydratase (C6E521; physiological direction left-to-right; by sequence model)
- Geobacter sulfurreducens (strain ATCC 51573 / DSM 12127 / PCA): ilvD, Dihydroxy-acid dehydratase (Q74BW7; physiological direction left-to-right; by sequence model)
- Geotalea daltonii (strain DSM 22248 / JCM 15807 / FRC-32) (Geobacter daltonii): ilvD, Dihydroxy-acid dehydratase (B9M5B4; physiological direction left-to-right; by sequence model)
- Geotalea uraniireducens (strain Rf4) (Geobacter uraniireducens): ilvD, Dihydroxy-acid dehydratase (A5G7V6; physiological direction left-to-right; by sequence model)
- Gillisella ampelina (strain ATCC BAA-846 / DSM 112012 / S4) (Agrobacterium vitis): ilvD, Dihydroxy-acid dehydratase (B9JWU3; physiological direction left-to-right; by sequence model)
- Glaesserella parasuis serovar 5 (strain SH0165) (Haemophilus parasuis): ilvD, Dihydroxy-acid dehydratase (B8F506; physiological direction left-to-right; by sequence model)
- Gloeobacter violaceus (strain ATCC 29082 / PCC 7421): ilvD, Dihydroxy-acid dehydratase (Q7NGK1; physiological direction left-to-right; by sequence model)
- Gluconobacter oxydans (strain 621H) (Gluconobacter suboxydans): ilvD, Dihydroxy-acid dehydratase (Q5FN26; physiological direction left-to-right; by sequence model)
- Granulibacter bethesdensis (strain ATCC BAA-1260 / CGDNIH1): ilvD, Dihydroxy-acid dehydratase (Q0BQR6; physiological direction left-to-right; by sequence model)
- Haemophilus influenzae (strain 86-028NP): ilvD, Dihydroxy-acid dehydratase (Q4QMF8; physiological direction left-to-right; by sequence model)
- Haemophilus influenzae (strain ATCC 51907 / DSM 11121 / KW20 / Rd): ilvD, Dihydroxy-acid dehydratase (P44851; physiological direction left-to-right; by sequence model)
- Haemophilus influenzae (strain PittEE): ilvD, Dihydroxy-acid dehydratase (A5UDY7; physiological direction left-to-right; by sequence model)
- Haemophilus influenzae (strain PittGG): ilvD, Dihydroxy-acid dehydratase (A5UHP2; physiological direction left-to-right; by sequence model)
- Hahella chejuensis (strain KCTC 2396): ilvD, Dihydroxy-acid dehydratase (Q2SA20; physiological direction left-to-right; by sequence model)
- Halalkalibacterium halodurans (strain ATCC BAA-125 / DSM 18197 / FERM 7344 / JCM 9153 / C-125) (Bacillus halodurans): ilvD, Dihydroxy-acid dehydratase (Q9K8E4; physiological direction left-to-right; by sequence model)
- Haloarcula marismortui (strain ATCC 43049 / DSM 3752 / JCM 8966 / VKM B-1809) (Halobacterium marismortui): ilvD, Dihydroxy-acid dehydratase (Q5V545; physiological direction left-to-right; by sequence model)
- Halorhodospira halophila (strain DSM 244 / SL1) (Ectothiorhodospira halophila (strain DSM 244 / SL1)): ilvD, Dihydroxy-acid dehydratase (A1WTG1; physiological direction left-to-right; by sequence model)
- Halothermothrix orenii (strain H 168 / OCM 544 / DSM 9562): ilvD, Dihydroxy-acid dehydratase (B8CX17; physiological direction left-to-right; by sequence model)
- Helicobacter hepaticus (strain ATCC 51449 / 3B1): ilvD, Dihydroxy-acid dehydratase (Q7VHW3; physiological direction left-to-right; by sequence model)
- Herminiimonas arsenicoxydans: ilvD, Dihydroxy-acid dehydratase (A4G341; physiological direction left-to-right; by sequence model)
- Histophilus somni (strain 129Pt) (Haemophilus somnus): ilvD, Dihydroxy-acid dehydratase (Q0I1F1; physiological direction left-to-right; by sequence model)
- Histophilus somni (strain 2336) (Haemophilus somnus): ilvD, Dihydroxy-acid dehydratase (B0UW18; physiological direction left-to-right; by sequence model)
- Hydrogenobaculum sp. (strain Y04AAS1): ilvD, Dihydroxy-acid dehydratase (B4U6Z8; physiological direction left-to-right; by sequence model)
- Hydrogenovibrio crunogenus (strain DSM 25203 / XCL-2) (Thiomicrospira crunogena): ilvD, Dihydroxy-acid dehydratase (Q31I28; physiological direction left-to-right; by sequence model)
- Hyphomonas neptunium (strain ATCC 15444): ilvD, Dihydroxy-acid dehydratase (Q0C2B5; physiological direction left-to-right; by sequence model)
- Ignicoccus hospitalis (strain KIN4/I / DSM 18386 / JCM 14125): ilvD, Dihydroxy-acid dehydratase (A8AB39; physiological direction left-to-right; by sequence model)
- Janthinobacterium sp. (strain Marseille) (Minibacterium massiliensis): ilvD, Dihydroxy-acid dehydratase (A6SVP5; physiological direction left-to-right; by sequence model)
- Klebsiella pneumoniae subsp. pneumoniae (strain ATCC 700721 / MGH 78578): ilvD, Dihydroxy-acid dehydratase (A6TGF8; physiological direction left-to-right; by sequence model)
- Klebsiella variicola (strain 342) (Klebsiella pneumoniae): ilvD, Dihydroxy-acid dehydratase (B5XZ01; physiological direction left-to-right; by sequence model)
- Kocuria rhizophila (strain ATCC 9341 / DSM 348 / NBRC 103217 / DC2201): ilvD, Dihydroxy-acid dehydratase (B2GLR9; physiological direction left-to-right; by sequence model)
- Koribacter versatilis (strain Ellin345): ilvD, Dihydroxy-acid dehydratase (Q1ILZ0; physiological direction left-to-right; by sequence model)
- Lachnoclostridium phytofermentans (strain ATCC 700394 / DSM 18823 / ISDg) (Clostridium phytofermentans): ilvD, Dihydroxy-acid dehydratase (A9KT71; physiological direction left-to-right; by sequence model)
- Lachnospira eligens (strain ATCC 27750 / DSM 3376 / VPI C15-48 / C15-B4) (Eubacterium eligens): ilvD, Dihydroxy-acid dehydratase (C4Z566; physiological direction left-to-right; by sequence model)
- Lactococcus lactis subsp. cremoris (strain MG1363): ilvD, Dihydroxy-acid dehydratase (A2RKQ9; physiological direction left-to-right; by sequence model)
- Lactococcus lactis subsp. cremoris (strain SK11): ilvD, Dihydroxy-acid dehydratase (Q02YY5; physiological direction left-to-right; by sequence model)
- Lactococcus lactis subsp. lactis (strain IL1403) (Streptococcus lactis): ilvD, Dihydroxy-acid dehydratase (Q02139; physiological direction left-to-right; by sequence model)
- Leifsonia xyli subsp. xyli (strain CTCB07): ilvD, Dihydroxy-acid dehydratase (Q6AEN9; physiological direction left-to-right; by sequence model)
- Leptospira borgpetersenii serovar Hardjo-bovis (strain JB197): ilvD, Dihydroxy-acid dehydratase (Q04RA5; physiological direction left-to-right; by sequence model)
- Leptospira borgpetersenii serovar Hardjo-bovis (strain L550): ilvD, Dihydroxy-acid dehydratase (Q053H5; physiological direction left-to-right; by sequence model)
- Leptospira interrogans serogroup Icterohaemorrhagiae serovar Lai (strain 56601): ilvD, Dihydroxy-acid dehydratase (Q8F219; physiological direction left-to-right; by sequence model)
- Leptospira interrogans serogroup Icterohaemorrhagiae serovar copenhageni (strain Fiocruz L1-130): ilvD, Dihydroxy-acid dehydratase (Q72TC0; physiological direction left-to-right; by sequence model)
- Leptothrix cholodnii (strain ATCC 51168 / LMG 8142 / SP-6) (Leptothrix discophora (strain SP-6)): ilvD, Dihydroxy-acid dehydratase (B1Y816; physiological direction left-to-right; by sequence model)
- Leuconostoc mesenteroides subsp. mesenteroides (strain ATCC 8293 / DSM 20343 / BCRC 11652 / CCM 1803 / JCM 6124 / NCDO 523 / NBRC 100496 / NCIMB 8023 / NCTC 12954 / NRRL B-1118 / 37Y): ilvD, Dihydroxy-acid dehydratase (Q03UL2; physiological direction left-to-right; by sequence model)
- Listeria innocua serovar 6a (strain ATCC BAA-680 / CLIP 11262): ilvD, Dihydroxy-acid dehydratase (Q92A32; physiological direction left-to-right; by sequence model)
- Listeria monocytogenes serotype 4a (strain HCC23): ilvD, Dihydroxy-acid dehydratase (B8DBU8; physiological direction left-to-right; by sequence model)
- Listeria monocytogenes serotype 4b (strain CLIP80459): ilvD, Dihydroxy-acid dehydratase (C1KWS7; physiological direction left-to-right; by sequence model)
- Listeria monocytogenes serotype 4b (strain F2365): ilvD, Dihydroxy-acid dehydratase (Q71Y38; physiological direction left-to-right; by sequence model)
- Listeria monocytogenes serovar 1/2a (strain ATCC BAA-679 / EGD-e): ilvD, Dihydroxy-acid dehydratase (Q8Y5S2; physiological direction left-to-right; by sequence model)
- Listeria welshimeri serovar 6b (strain ATCC 35897 / DSM 20650 / CCUG 15529 / CIP 8149 / NCTC 11857 / SLCC 5334 / V8): ilvD, Dihydroxy-acid dehydratase (A0AK88; physiological direction left-to-right; by sequence model)
- Macrococcoides caseolyticum (strain JCSC5402) (Macrococcus caseolyticus): ilvD, Dihydroxy-acid dehydratase (B9EBF6; physiological direction left-to-right; by sequence model)
- Magnetococcus marinus (strain ATCC BAA-1437 / JCM 17883 / MC-1): ilvD, Dihydroxy-acid dehydratase (A0L8Q3; physiological direction left-to-right; by sequence model)
- Mannheimia succiniciproducens (strain KCTC 0769BP / MBEL55E): ilvD, Dihydroxy-acid dehydratase (Q65QD4; physiological direction left-to-right; by sequence model)
- Maridesulfovibrio salexigens (strain ATCC 14822 / DSM 2638 / NCIMB 8403 / VKM B-1763) (Desulfovibrio salexigens): ilvD, Dihydroxy-acid dehydratase (C6BUM7; physiological direction left-to-right; by sequence model)
- Marinomonas sp. (strain MWYL1): ilvD, Dihydroxy-acid dehydratase (A6W1Q9; physiological direction left-to-right; by sequence model)
- Mesorhizobium japonicum (strain LMG 29417 / CECT 9101 / MAFF 303099) (Mesorhizobium loti (strain MAFF 303099)): ilvD1, Dihydroxy-acid dehydratase 1 (Q98BZ8; physiological direction left-to-right; by sequence model); ilvD2, Dihydroxy-acid dehydratase 2 (Q98LB3; physiological direction left-to-right; by sequence model)
- Metallosphaera sedula (strain ATCC 51363 / DSM 5348 / JCM 9185 / NBRC 15509 / TH2): ilvD, Dihydroxy-acid dehydratase (A4YEN4; physiological direction left-to-right; by sequence model)
- Methanobrevibacter smithii (strain ATCC 35061 / DSM 861 / OCM 144 / PS): ilvD, Dihydroxy-acid dehydratase (A5UML4; physiological direction left-to-right; by sequence model)
- Methanocaldococcus jannaschii (strain ATCC 43067 / DSM 2661 / JAL-1 / JCM 10045 / NBRC 100440) (Methanococcus jannaschii): ilvD, Dihydroxy-acid dehydratase (Q58672; physiological direction left-to-right; by sequence model)
- Methanococcoides burtonii (strain DSM 6242 / NBRC 107633 / OCM 468 / ACE-M): ilvD, Dihydroxy-acid dehydratase (Q12TW7; physiological direction left-to-right; by sequence model)
- Methanococcus aeolicus (strain ATCC BAA-1280 / DSM 17508 / OCM 812 / Nankai-3): ilvD, Dihydroxy-acid dehydratase (A6UUU2; physiological direction left-to-right; by sequence model)
- Methanococcus maripaludis (strain C5 / ATCC BAA-1333): ilvD, Dihydroxy-acid dehydratase (A4FZM0; physiological direction left-to-right; by sequence model)
- Methanococcus maripaludis (strain C6 / ATCC BAA-1332): ilvD, Dihydroxy-acid dehydratase (A9A6N6; physiological direction left-to-right; by sequence model)
- Methanococcus maripaludis (strain C7 / ATCC BAA-1331): ilvD, Dihydroxy-acid dehydratase (A6VIV7; physiological direction left-to-right; by sequence model)
- Methanococcus maripaludis (strain DSM 14266 / JCM 13030 / NBRC 101832 / S2 / LL): ilvD, Dihydroxy-acid dehydratase (Q6M0F3; physiological direction left-to-right; by sequence model)
- Methanococcus vannielii (strain ATCC 35089 / DSM 1224 / JCM 13029 / OCM 148 / SB): ilvD, Dihydroxy-acid dehydratase (A6URV4; physiological direction left-to-right; by sequence model)
- Methanoculleus marisnigri (strain ATCC 35101 / DSM 1498 / JR1): ilvD, Dihydroxy-acid dehydratase (A3CU68; physiological direction left-to-right; by sequence model)
- Methanopyrus kandleri (strain AV19 / DSM 6324 / JCM 9639 / NBRC 100938): ilvD, Dihydroxy-acid dehydratase (Q8TW40; physiological direction left-to-right; by sequence model)
- Methanoregula boonei (strain DSM 21154 / JCM 14090 / 6A8): ilvD, Dihydroxy-acid dehydratase (A7I7L0; physiological direction left-to-right; by sequence model)
- Methanosarcina acetivorans (strain ATCC 35395 / DSM 2834 / JCM 12185 / C2A): ilvD2, Dihydroxy-acid dehydratase 2 (Q8TKM8; physiological direction left-to-right; by sequence model); ilvD1, Dihydroxy-acid dehydratase 1 (Q8TPV2; physiological direction left-to-right; by sequence model)
- Methanosarcina barkeri (strain Fusaro / DSM 804): ilvD, Dihydroxy-acid dehydratase (Q46AU2; physiological direction left-to-right; by sequence model)
- Methanosarcina mazei (strain ATCC BAA-159 / DSM 3647 / Goe1 / Go1 / JCM 11833 / OCM 88) (Methanosarcina frisia): ilvD, Dihydroxy-acid dehydratase (Q8Q078; physiological direction left-to-right; by sequence model)
- Methanosphaera stadtmanae (strain ATCC 43021 / DSM 3091 / JCM 11832 / MCB-3): ilvD, Dihydroxy-acid dehydratase (Q2NE10; physiological direction left-to-right; by sequence model)
- Methanospirillum hungatei JF-1 (strain ATCC 27890 / DSM 864 / NBRC 100397 / JF-1): ilvD, Dihydroxy-acid dehydratase (Q2FMZ1; physiological direction left-to-right; by sequence model)
- Methanothermobacter thermautotrophicus (strain ATCC 29096 / DSM 1053 / JCM 10044 / NBRC 100330 / Delta H) (Methanobacterium thermoautotrophicum): ilvD, Dihydroxy-acid dehydratase (O27498; physiological direction left-to-right; by sequence model)
- Methanothrix thermoacetophila (strain DSM 6194 / JCM 14653 / NBRC 101360 / PT) (Methanosaeta thermophila): ilvD, Dihydroxy-acid dehydratase (A0B6Y9; physiological direction left-to-right; by sequence model)
- Methylibium petroleiphilum (strain ATCC BAA-1232 / LMG 22953 / PM1): ilvD, Dihydroxy-acid dehydratase (A2SFL0; physiological direction left-to-right; by sequence model)
- Methylobacillus flagellatus (strain ATCC 51484 / DSM 6875 / VKM B-1610 / KT): ilvD, Dihydroxy-acid dehydratase (Q1H4H6; physiological direction left-to-right; by sequence model)
- Methylocella silvestris (strain DSM 15510 / CIP 108128 / LMG 27833 / NCIMB 13906 / BL2): ilvD, Dihydroxy-acid dehydratase (B8EQC8; physiological direction left-to-right; by sequence model)
- Methylococcus capsulatus (strain ATCC 33009 / NCIMB 11132 / Bath): ilvD, Dihydroxy-acid dehydratase (Q606D6; physiological direction left-to-right; by sequence model)
- Microcystis aeruginosa (strain NIES-843 / IAM M-2473): ilvD, Dihydroxy-acid dehydratase (B0JJP7; physiological direction left-to-right; by sequence model)
- Moorella thermoacetica (strain ATCC 39073 / JCM 9320): ilvD, Dihydroxy-acid dehydratase (Q2RG93; physiological direction left-to-right; by sequence model)
- Mycobacterium avium (strain 104): ilvD, Dihydroxy-acid dehydratase (A0QMH2; physiological direction left-to-right; by sequence model)
- Mycobacterium bovis (strain ATCC BAA-935 / AF2122/97): ilvD, Dihydroxy-acid dehydratase (P65155; physiological direction left-to-right; by sequence model)
- Mycobacterium leprae (strain TN): ilvD, Dihydroxy-acid dehydratase (O06069; physiological direction left-to-right; by sequence model)
- Mycobacterium sp. (strain JLS): ilvD, Dihydroxy-acid dehydratase (A3PSS2; physiological direction left-to-right; by sequence model)
- Mycobacterium tuberculosis (strain CDC 1551 / Oshkosh): ilvD, Dihydroxy-acid dehydratase (P9WKJ4; physiological direction left-to-right; by sequence model)
- Mycobacterium ulcerans (strain Agy99): ilvD, Dihydroxy-acid dehydratase (A0PMV4; physiological direction left-to-right; by sequence model)
- Mycolicibacterium paratuberculosis (strain ATCC BAA-968 / K-10) (Mycobacterium paratuberculosis): ilvD, Dihydroxy-acid dehydratase (Q73TT7; physiological direction left-to-right; by sequence model)
- Natronomonas pharaonis (strain ATCC 35678 / DSM 2160 / CIP 103997 / JCM 8858 / NBRC 14720 / NCIMB 2260 / Gabara) (Halobacterium pharaonis): ilvD, Dihydroxy-acid dehydratase (Q3IMV2; physiological direction left-to-right; by sequence model)
- Nautilia profundicola (strain ATCC BAA-1463 / DSM 18972 / AmH): ilvD, Dihydroxy-acid dehydratase (B9L6Y0; physiological direction left-to-right; by sequence model)
- Neisseria gonorrhoeae (strain ATCC 700825 / FA 1090): ilvD, Dihydroxy-acid dehydratase (Q5F8G6; physiological direction left-to-right; by sequence model)
- Neisseria meningitidis serogroup A / serotype 4A (strain DSM 15465 / Z2491): ilvD, Dihydroxy-acid dehydratase (Q9JUE0; physiological direction left-to-right; by sequence model)
- Neisseria meningitidis serogroup B (strain ATCC BAA-335 / MC58): ilvD1, Dihydroxy-acid dehydratase (Q9JS61; physiological direction left-to-right; by sequence model)
- Neisseria meningitidis serogroup C / serotype 2a (strain ATCC 700532 / DSM 15464 / FAM18): ilvD, Dihydroxy-acid dehydratase (A1KU04; physiological direction left-to-right; by sequence model)
- Nitratidesulfovibrio vulgaris (strain ATCC 29579 / DSM 644 / CCUG 34227 / NCIMB 8303 / VKM B-1760 / Hildenborough) (Desulfovibrio vulgaris): ilvD, Dihydroxy-acid dehydratase (Q725Q1; physiological direction left-to-right; by sequence model)
- Nitratidesulfovibrio vulgaris (strain DP4) (Desulfovibrio vulgaris): ilvD, Dihydroxy-acid dehydratase (A1V9E1; physiological direction left-to-right; by sequence model)
- Nitratidesulfovibrio vulgaris (strain DSM 19637 / Miyazaki F) (Desulfovibrio vulgaris): ilvD, Dihydroxy-acid dehydratase (B8DMM1; physiological direction left-to-right; by sequence model)
- Nitratiruptor sp. (strain SB155-2): ilvD, Dihydroxy-acid dehydratase (A6Q182; physiological direction left-to-right; by sequence model)
- Nitrobacter hamburgensis (strain DSM 10229 / NCIMB 13809 / X14): ilvD, Dihydroxy-acid dehydratase (Q1QRS7; physiological direction left-to-right; by sequence model)
- Nitrobacter winogradskyi (strain ATCC 25391 / DSM 10237 / CIP 104748 / NCIMB 11846 / Nb-255): ilvD, Dihydroxy-acid dehydratase (Q3SW60; physiological direction left-to-right; by sequence model)
- Nitrosococcus oceani (strain ATCC 19707 / BCRC 17464 / JCM 30415 / NCIMB 11848 / C-107): ilvD, Dihydroxy-acid dehydratase (Q3J9N3; physiological direction left-to-right; by sequence model)
- Nitrosomonas europaea (strain ATCC 19718 / CIP 103999 / KCTC 2705 / NBRC 14298): ilvD, Dihydroxy-acid dehydratase (Q82XY7; physiological direction left-to-right; by sequence model)
- Nitrosomonas eutropha (strain DSM 101675 / C91 / Nm57): ilvD, Dihydroxy-acid dehydratase (Q0ADX6; physiological direction left-to-right; by sequence model)
- Nitrosospira multiformis (strain ATCC 25196 / NCIMB 11849 / C 71): ilvD, Dihydroxy-acid dehydratase (Q2YC67; physiological direction left-to-right; by sequence model)
- Nocardia farcinica (strain IFM 10152): ilvD3, Dihydroxy-acid dehydratase 3 (Q5YRV8; physiological direction left-to-right; by sequence model); ilvD2, Dihydroxy-acid dehydratase 2 (Q5YX61; physiological direction left-to-right; by sequence model); ilvD1, Dihydroxy-acid dehydratase 1 (Q5Z0M2; physiological direction left-to-right; by sequence model)
- Nocardioides sp. (strain ATCC BAA-499 / JS614): ilvD, Dihydroxy-acid dehydratase (A1SM84; physiological direction left-to-right; by sequence model)
- Nostoc punctiforme (strain ATCC 29133 / PCC 73102): ilvD, Dihydroxy-acid dehydratase (B2J456; physiological direction left-to-right; by sequence model)
- Nostoc sp. (strain PCC 7120 / SAG 25.82 / UTEX 2576): ilvD, Dihydroxy-acid dehydratase (Q8YTE6; physiological direction left-to-right; by sequence model)
- Novosphingobium aromaticivorans (strain ATCC 700278 / DSM 12444 / CCUG 56034 / CIP 105152 / NBRC 16084 / F199): ilvD, Dihydroxy-acid dehydratase (Q2G7E9; physiological direction left-to-right; by sequence model)
- Oceanobacillus iheyensis (strain DSM 14371 / CIP 107618 / JCM 11309 / KCTC 3954 / HTE831): ilvD, Dihydroxy-acid dehydratase (Q8EN63; physiological direction left-to-right; by sequence model)
- Oleidesulfovibrio alaskensis (strain ATCC BAA-1058 / DSM 17464 / G20) (Desulfovibrio alaskensis): ilvD, Dihydroxy-acid dehydratase (Q317H9; physiological direction left-to-right; by sequence model)
- Parabacteroides distasonis (strain ATCC 8503 / DSM 20701 / CIP 104284 / JCM 5825 / NCTC 11152): ilvD, Dihydroxy-acid dehydratase (A6LDP0; physiological direction left-to-right; by sequence model)
- Paracidovorax citrulli (strain AAC00-1) (Acidovorax citrulli): ilvD, Dihydroxy-acid dehydratase (A1TMA7; physiological direction left-to-right; by sequence model)
- Paracoccus denitrificans (strain Pd 1222): ilvD, Dihydroxy-acid dehydratase (A1B673; physiological direction left-to-right; by sequence model)
- Parafrankia sp. (strain EAN1pec): ilvD, Dihydroxy-acid dehydratase (A8L8S7; physiological direction left-to-right; by sequence model)
- Paramagnetospirillum magneticum (strain ATCC 700264 / AMB-1) (Magnetospirillum magneticum): ilvD, Dihydroxy-acid dehydratase (Q2W485; physiological direction left-to-right; by sequence model)
- Parasynechococcus marenigrum (strain WH8102): ilvD, Dihydroxy-acid dehydratase (Q7U763; physiological direction left-to-right; by sequence model)
- Parvibaculum lavamentivorans (strain DS-1 / DSM 13023 / NCIMB 13966): ilvD, Dihydroxy-acid dehydratase (A7HXI4; physiological direction left-to-right; by sequence model)
- Pasteurella multocida (strain Pm70): ilvD, Dihydroxy-acid dehydratase (P57957; physiological direction left-to-right; by sequence model)
- Pectobacterium atrosepticum (strain SCRI 1043 / ATCC BAA-672) (Erwinia carotovora subsp. atroseptica): ilvD, Dihydroxy-acid dehydratase (Q6CZC7; physiological direction left-to-right; by sequence model)
- Pectobacterium carotovorum subsp. carotovorum (strain PC1): ilvD, Dihydroxy-acid dehydratase (C6DHH1; physiological direction left-to-right; by sequence model)
- Pelagibacter ubique (strain HTCC1062): ilvD, Dihydroxy-acid dehydratase (Q4FM19; physiological direction left-to-right; by sequence model)
- Pelobacter propionicus (strain DSM 2379 / NBRC 103807 / OttBd1): ilvD, Dihydroxy-acid dehydratase (A1AS43; physiological direction left-to-right; by sequence model)
- Pelodictyon phaeoclathratiforme (strain DSM 5477 / BU-1): ilvD, Dihydroxy-acid dehydratase (B4SDK2; physiological direction left-to-right; by sequence model)
- Penicillium brasilianum: pbrD, Dihydroxy-acid dehydratase pbrD, mitochondrial (A0A0F7TWW9; physiological direction left-to-right; by similarity)
- Persephonella marina (strain DSM 14350 / EX-H1): ilvD, Dihydroxy-acid dehydratase (C0QUI2; physiological direction left-to-right; by sequence model)
- Phocaeicola vulgatus (strain ATCC 8482 / DSM 1447 / JCM 5826 / CCUG 4940 / NBRC 14291 / NCTC 11154) (Bacteroides vulgatus): ilvD, Dihydroxy-acid dehydratase (A6L3E7; physiological direction left-to-right; by sequence model)
- Photobacterium profundum (strain SS9): ilvD, Dihydroxy-acid dehydratase (Q6LLH7; physiological direction left-to-right; by sequence model)
- Photorhabdus laumondii subsp. laumondii (strain DSM 15139 / CIP 105565 / TT01) (Photorhabdus luminescens subsp. laumondii): ilvD, Dihydroxy-acid dehydratase (Q7MYJ5; physiological direction left-to-right; by sequence model)
- Picrophilus torridus (strain ATCC 700027 / DSM 9790 / JCM 10055 / NBRC 100828 / KAW 2/3): ilvD, Dihydroxy-acid dehydratase (Q6KZ30; physiological direction left-to-right; by sequence model)
- Polaromonas naphthalenivorans (strain CJ2): ilvD, Dihydroxy-acid dehydratase (A1VR98; physiological direction left-to-right; by sequence model)
- Polaromonas sp. (strain JS666 / ATCC BAA-500): ilvD, Dihydroxy-acid dehydratase (Q12BW0; physiological direction left-to-right; by sequence model)
- Polynucleobacter asymbioticus (strain DSM 18221 / CIP 109841 / QLW-P1DMWA-1) (Polynucleobacter necessarius subsp. asymbioticus): ilvD, Dihydroxy-acid dehydratase (A4SWN4; physiological direction left-to-right; by sequence model)
- Polynucleobacter necessarius subsp. necessarius (strain STIR1): ilvD, Dihydroxy-acid dehydratase (B1XVE9; physiological direction left-to-right; by sequence model)
- Prochlorococcus marinus (strain AS9601): ilvD, Dihydroxy-acid dehydratase (A2BQQ9; physiological direction left-to-right; by sequence model)
- Prochlorococcus marinus (strain MIT 9211): ilvD, Dihydroxy-acid dehydratase (A9BAQ7; physiological direction left-to-right; by sequence model)
- Prochlorococcus marinus (strain MIT 9215): ilvD, Dihydroxy-acid dehydratase (A8G4F2; physiological direction left-to-right; by sequence model)
- Prochlorococcus marinus (strain MIT 9301): ilvD, Dihydroxy-acid dehydratase (A3PCI2; physiological direction left-to-right; by sequence model)
- Prochlorococcus marinus (strain MIT 9303): ilvD, Dihydroxy-acid dehydratase (A2CAC6; physiological direction left-to-right; by sequence model)
- Prochlorococcus marinus (strain MIT 9312): ilvD, Dihydroxy-acid dehydratase (Q31BA3; physiological direction left-to-right; by sequence model)
- Prochlorococcus marinus (strain MIT 9313): ilvD, Dihydroxy-acid dehydratase (Q7TV16; physiological direction left-to-right; by sequence model)
- Prochlorococcus marinus (strain MIT 9515): ilvD, Dihydroxy-acid dehydratase (A2BW57; physiological direction left-to-right; by sequence model)
- Prochlorococcus marinus (strain NATL2A): ilvD, Dihydroxy-acid dehydratase (Q46LF6; physiological direction left-to-right; by sequence model)
- Prochlorococcus marinus (strain SARG / CCMP1375 / SS120): ilvD, Dihydroxy-acid dehydratase (Q7VC95; physiological direction left-to-right; by sequence model)
- Prochlorococcus marinus subsp. pastoris (strain CCMP1986 / NIES-2087 / MED4): ilvD, Dihydroxy-acid dehydratase (Q7V1T1; physiological direction left-to-right; by sequence model)
- Proteus mirabilis (strain HI4320): ilvD, Dihydroxy-acid dehydratase (B4F1U3; physiological direction left-to-right; by sequence model)
- Pseudoalteromonas atlantica (strain T6c / ATCC BAA-1087): ilvD, Dihydroxy-acid dehydratase (Q15MY9; physiological direction left-to-right; by sequence model)
- Pseudoalteromonas translucida (strain TAC 125): ilvD2, Dihydroxy-acid dehydratase 2 (Q3ID04; physiological direction left-to-right; by sequence model); ilvD1, Dihydroxy-acid dehydratase 1 (Q3IJH1; physiological direction left-to-right; by sequence model)
- Pseudomonas aeruginosa (strain ATCC 15692 / DSM 22644 / CIP 104116 / JCM 14847 / LMG 12228 / 1C / PRS 101 / PAO1): ilvD, Dihydroxy-acid dehydratase (Q9I6E0; physiological direction left-to-right; by sequence model)
- Pseudomonas aeruginosa (strain LESB58): ilvD, Dihydroxy-acid dehydratase (B7V2R6; physiological direction left-to-right; by sequence model)
- Pseudomonas aeruginosa (strain UCBPP-PA14): ilvD, Dihydroxy-acid dehydratase (Q02U62; physiological direction left-to-right; by sequence model)
- Pseudomonas entomophila (strain DSM 28517 / CCUG 61470 / CECT 7985 / L48): ilvD, Dihydroxy-acid dehydratase (Q1IGF7; physiological direction left-to-right; by sequence model)
- Pseudomonas fluorescens (strain ATCC BAA-477 / NRRL B-23932 / Pf-5): ilvD, Dihydroxy-acid dehydratase (Q4K498; physiological direction left-to-right; by sequence model)
- Pseudomonas fluorescens (strain Pf0-1): ilvD, Dihydroxy-acid dehydratase (Q3K559; physiological direction left-to-right; by sequence model)
- Pseudomonas fluorescens (strain SBW25): ilvD, Dihydroxy-acid dehydratase (C3K3P0; physiological direction left-to-right; by sequence model)
- Pseudomonas paraeruginosa (strain DSM 24068 / PA7) (Pseudomonas aeruginosa (strain PA7)): ilvD, Dihydroxy-acid dehydratase (A6UYF6; physiological direction left-to-right; by sequence model)
- Pseudomonas putida (strain ATCC 47054 / DSM 6125 / CFBP 8728 / NCIMB 11950 / KT2440): ilvD, Dihydroxy-acid dehydratase (Q88CQ2; physiological direction left-to-right; by sequence model)
- Pseudomonas putida (strain ATCC 700007 / DSM 6899 / JCM 31910 / BCRC 17059 / LMG 24140 / F1): ilvD, Dihydroxy-acid dehydratase (A5WAG2; physiological direction left-to-right; by sequence model)
- Pseudomonas putida (strain GB-1): ilvD, Dihydroxy-acid dehydratase (B0KN82; physiological direction left-to-right; by sequence model)
